FEM1C (Homo sapiens): relations recorded in Comparative Toxicogenomics Database
This database curates links between chemicals and genes. Its gene-to-gene pairs are inferred by rule, often only because both genes are linked to the same chemical, so the cited papers may not show a direct effect.

FEM1C has its state changed by AQP7 [PMID 11972053, 32406909]; AQP9 [PMID 11972053, 19341753, 32406909]; AS3MT [PMID 28537708, 32406909]; CTSL [PMID 23968587, 32406909]; GSTO1 [PMID 16930657, 32406909]; PNP [PMID 12928150, 19248796, 32406909]; SLCO1B1 [PMID 16479312, 32406909].
FEM1C is affected by (-)-epigallocatechin 3-gallate [PMID 22079256]; Copper [PMID 20971185]; Lactic Acid [PMID 30851411]; Zinc deficiency [PMID 18593933]; aflatoxin B1 [PMID 27153756]; aristolochic acid A [PMID 33212167]; arsenite(3-) [PMID 23974009, 32406909]; bisphenol A [PMID 25181051, 33670352]; cadmium atom [PMID 35301059]; cobalt dichloride [PMID 19320972]; copper(II) sulfate [PMID 19549813]; cyclosporin A [PMID 20106945]; formaldehyde [PMID 23649840]; leflunomide [PMID 28988120]; methylisothiazolinone [PMID 31629900]; methylparaben [PMID 31745603]; paracetamol [PMID 21420995, 29067470]; phenobarbital [PMID 19159669]; potassium chromate [PMID 22079256]; quercetin [PMID 21632981]; sunitinib [PMID 31533062]; urethane [PMID 28818685]; valproic acid [PMID 23179753, 25979313, 29154799].
FEM1C is in a complex with G3BP1.